# ARHGDIB (Rho GDP dissociation inhibitor beta)

Organism: Homo sapiens
Source: PhosphoSitePlus regulatory sites

Modified sites with a known effect (4):
- Y24 phosphorylation: ELDSKLNyKPPPQKS | domain Rho_GDI | function: molecular association, regulation; intracellular localization | process: carcinogenesis, induced; cell motility, induced | protein binding: CDC42 (disrupted); RHOA (disrupted); RAC1 (disrupted); RHOC (disrupted) | PMID 19321744; 31075185; 32903764
- S31 phosphorylation: YKPPPQKsLKELQEM | domain Rho_GDI | function: molecular association, regulation; activity, inhibited | protein binding: CDC42 (disrupted); RAC1 (disrupted) | PMID 22469974; 31075185
- Y130 phosphorylation: LKYVQHTyRTGVKVD | domain Rho_GDI | function: molecular association, regulation | process: carcinogenesis, induced; cell motility, induced | protein binding: RHOA (disrupted); SELPLG (induced); RHOC (disrupted) | PMID 24055812; 32903764
- Y153 phosphorylation: YGPRPEEyEFLTPVE | domain Rho_GDI | function: molecular association, regulation; intracellular localization | process: carcinogenesis, induced; cell motility, induced | protein binding: CDC42 (disrupted); RHOA (disrupted); RAC1 (disrupted); SELPLG (induced); RHOC (disrupted); VAV1 (induced) | PMID 19321744; 24055812; 31075185; 32903764

Protein type: Cell adhesion; G protein regulator, misc.; Motility/polarity/chemotaxis
UniProt: P52566
